# 60S cytosolic large ribosomal subunit, testis-specific variant
Organism: Mus musculus
Complex Portal accession: CPX-7662
Also called: Ribosome-ST; LSU
Assembly: Hetero 50-mer

Component of the ribosome, the site of protein biosynthesis resulting from translation of messenger RNA (mRNA). Responsible for the catalytic activity of the ribosome, the peptidyltransferase activity required to catalyze peptide bond formation. The nascent polypeptides leave the ribosome through a tunnel in the large subunit and interact with protein factors that function in enzymatic processing, targeting, and the membrane insertion of nascent chains at the exit of the ribosomal tunnel. This variant is found only in the testis and regulates the folding of a subset of male germ-cell-specific proteins that are essential for the formation of sperm.

Properties: The ribosome (80S) has a molecular weight of 4.3 MDa: the large subunit (60S) consists of 28S, 5S and 5.8S rRNAs and 47 ribonucleproteins (RPs), while the small subunit (40S) (CPX-5261) possesses a single 18S rRNA chain and 33 RPs. A distinct lateral protuberance called the stalk is located on the large ribosomal subunit and plays a central role in the ribosome-mediated stimulation of translation factor-dependent GTP hydrolysis. The 5 acidic ribosomal P-proteins form the pentameric stalk.The testis-specific variant features a ribosomal polypeptide exit tunnel of distinct size and charge states Unlike yeast, in which the majority of RPs have paralogs due to genome duplications, only a few of RPs have paralogs in mouse. Ribosome heterogeneity is not unique to the protein components of the ribosome: it can also occur at the level of rRNA. The rRNAs are encoded by multiple copies of ribosomal DNA (rDNA) on different chromosomes. Distinct rRNA usage has been suggested to correlate with different developmental stages.

Gene Ontology: spermatogenesis (GO:0007283); cytosolic large ribosomal subunit (GO:0022625); cytoplasmic translation (GO:0002181); cytoplasm (GO:0005737); translation regulator activity (GO:0045182); peptidyltransferase activity (GO:0000048)

Components:
- Rpl21 (Large ribosomal subunit protein eL21, UniProt O09167), 1 copy
- Rpl35a (Large ribosomal subunit protein eL33, UniProt O55142), 1 copy
- Rpl7a (Large ribosomal subunit protein eL8, UniProt P12970), 1 copy
- Rpl27a (Large ribosomal subunit protein uL15, UniProt P14115), 1 copy
- Rpl7 (Large ribosomal subunit protein uL30, UniProt P14148), 1 copy
- Rplp0 (Large ribosomal subunit protein uL10, UniProt P14869), 1 copy
- Rpl13a (Large ribosomal subunit protein uL13, UniProt P19253), 1 copy
- Rpl3 (Large ribosomal subunit protein uL3, UniProt P27659), 1 copy
- Rpl12 (Large ribosomal subunit protein uL11, UniProt P35979), 1 copy
- Rpl18 (Large ribosomal subunit protein eL18, UniProt P35980), 1 copy
- Rpl28 (Large ribosomal subunit protein eL28, UniProt P41105), 1 copy
- Rpl6 (Large ribosomal subunit protein eL6, UniProt P47911), 1 copy
- Rpl29 (Large ribosomal subunit protein eL29, UniProt P47915), 1 copy
- Rplp1 (Large ribosomal subunit protein P1, UniProt P47955), 1 copy
- Rpl5 (Large ribosomal subunit protein uL18, UniProt P47962), 1 copy
- Rpl13 (Large ribosomal subunit protein eL13, UniProt P47963), 1 copy
- Rpl36 (Large ribosomal subunit protein eL36, UniProt P47964), 1 copy
- Rpl9 (Large ribosomal subunit protein uL6, UniProt P51410), 1 copy
- Rpl10a (Large ribosomal subunit protein uL1, UniProt P53026), 1 copy
- Rpl26 (Large ribosomal subunit protein uL24, UniProt P61255), 1 copy
- Rpl27 (Large ribosomal subunit protein eL27, UniProt P61358), 1 copy
- Rpl37a (Large ribosomal subunit protein eL43, UniProt P61514), 1 copy
- Rpl18a (Large ribosomal subunit protein eL20, UniProt P62717), 1 copy
- Rpl23a (Large ribosomal subunit protein uL23, UniProt P62751), 1 copy
- Rpl23 (Large ribosomal subunit protein uL14, UniProt P62830), 1 copy
- Rpl30 (Large ribosomal subunit protein eL30, UniProt P62889), 1 copy
- Rpl31 (Large ribosomal subunit protein eL31, UniProt P62900), 1 copy
- Rpl32 (Large ribosomal subunit protein eL32, UniProt P62911), 1 copy
- Rpl8 (Large ribosomal subunit protein uL2, UniProt P62918), 1 copy
- Rpl41 (Small ribosomal subunit protein eS32, UniProt P62947), 1 copy
- Uba52 (Ubiquitin-ribosomal protein eL40 fusion protein, UniProt P62984), 1 copy
- Rpl36a (Large ribosomal subunit protein eL42, UniProt P83882), 1 copy
- Rpl19 (Large ribosomal subunit protein eL19, UniProt P84099), 1 copy
- Rpl10l (Large ribosomal subunit protein uL16-like, UniProt P86048), 1 copy
- Rplp2 (Large ribosomal subunit protein P2, UniProt P99027), 1 copy
- Rpl35 (Large ribosomal subunit protein uL29, UniProt Q6ZWV7), 1 copy
- Rpl24 (Large ribosomal subunit protein eL24, UniProt Q8BP67), 1 copy
- Rpl17 (Large ribosomal subunit protein uL22, UniProt Q9CPR4), 1 copy
- Rpl39l (Large ribosomal subunit protein eL39-like, UniProt Q9CQD0), 1 copy
- Rpl14 (Large ribosomal subunit protein eL14, UniProt Q9CR57), 1 copy
- Rpl11 (Large ribosomal subunit protein uL5, UniProt Q9CXW4), 1 copy
- Rpl15 (Large ribosomal subunit protein eL15, UniProt Q9CZM2), 1 copy
- Rpl34 (Large ribosomal subunit protein eL34, UniProt Q9D1R9), 1 copy
- Rpl37 (Large ribosomal subunit protein eL37, UniProt Q9D823), 1 copy
- Rpl4 (Large ribosomal subunit protein uL4, UniProt Q9D8E6), 1 copy
- Rpl38 (Large ribosomal subunit protein eL38, UniProt Q9JJI8), 1 copy
- RNA URS0000005270_10090, 1 copy
- RNA URS000015E0AD_10090, 1 copy
- RNA URS000062DE64_10090, 1 copy
- one of Rpl22l1 (Ribosomal protein eL22-like 1, UniProt Q9D7S7), Rpl22 (Large ribosomal subunit protein eL22, UniProt P67984), 1 copy

Evidence: biological system reconstruction evidence based on inference from background scientific knowledge used in manual assertion (ECO:0005547)
References: PMID 36517592, PMID 30075139, PMID 25901680